Category: SHH signaling pathway
Organism: Homo sapiens
Source: CPAD, pathway

Members (5):
- PBXIP1, RACK1, SKI, TGFB1, TRIM16